Organism: Thermotoga neapolitana (strain ATCC 49049 / DSM 4359 / NBRC 107923 / NS-E)

Sub-pathway: L-methionine from S-methyl-5-thio-alpha-D-ribose 1-phosphate
Step 1 of 6: Methylthioribose-1-phosphate isomerase, gene mtnA (CTN_1664), UniProt B9KA57, EC 5.3.1.23
  5-(methylsulfanyl)-alpha-D-ribose 1-phosphate = 5-(methylsulfanyl)-D-ribulose 1-phosphate [RHEA:19989]
  Function: Catalyzes the interconversion of methylthioribose-1-phosphate (MTR-1-P) into methylthioribulose-1-phosphate (MTRu-1-P).
  Evidence for the pathway: by sequence model

Pathway: L-methionine biosynthesis via salvage pathway (amino-acid biosynthesis) in Thermotoga neapolitana (strain ATCC 49049 / DSM 4359 / NBRC 107923 / NS-E).
